ITPR2: pathway-derived functional interactions
Reactome functional interaction network. Organism: Homo sapiens.

- ITPR2 acts on [catalysis] STIM1.
- ITPR2 is acted on by [activation] PRKACA, PRKACB, PRKACG.
- ITPR2 is functionally linked, without direction, to [same complex, same reaction, shared input] AHCYL1.
- ITPR2 is functionally linked, without direction, to [same reaction] ITPR1, ITPR3.